Acot7 (Cytosolic acyl coenzyme A thioester hydrolase, Q64559), Rattus norvegicus

Lipid metabolism enzyme curated in SwissLipids (SLP:000000586). Curated reactions: 7.

- hexadecanoyl-CoA + H2O => CoA + hexadecanoate + H+ [RHEA:16646]
- H2O + dodecanoyl-CoA => CoA + H+ + dodecanoate [RHEA:30136]
- tetradecanoyl-CoA + H2O => CoA + H+ + tetradecanoate [RHEA:40120]
- H2O + decanoyl-CoA => decanoate + H+ + CoA [RHEA:40060]
- octanoyl-CoA + H2O => H+ + CoA + octanoate [RHEA:30144]
- H2O + octadecanoyl-CoA => CoA + octadecanoate + H+ [RHEA:30140]
- (9Z)-octadecenoyl-CoA + H2O => H+ + (9Z)-octadecenoate + CoA [RHEA:40140]